(+)-kolavenyl-diphosphate lyase (ring-opening)
KEGG reaction R11870

Equation
Geranylgeranyl diphosphate <=> (+)-Kolavenyl diphosphate

Compounds
- Geranylgeranyl diphosphate (C00353, C20H36O7P2)
- (+)-Kolavenyl diphosphate (C21654, C20H36O7P2)

Enzymes
- (+)-kolavenyl diphosphate synthase (EC 5.5.1.29)

Cross-references
- RHEA: 54679
